Network: KSHV vGPCR to GNB/G-PI3K-JNK signaling pathway
KEGG network element N00178, Homo sapiens
Type: Pathogen

Definition
vGPCR -> GNB/G

Steps
1) vGPCR activates GNB/G (GNB1, GNB2, GNB3, GNB4, GNB5, GNG2, GNG3, GNG4, GNG5, GNG7, GNG8, GNG10, GNG11, GNG12, GNG13, GNGT1, GNGT2).

Perturbants
K21667 (vGPCR)  vGPCR; KSHV G-protein coupled receptor

Genes
GNB1; G protein subunit beta 1 (GeneID 2782)
GNB2; G protein subunit beta 2 (GeneID 2783)
GNB3; G protein subunit beta 3 (GeneID 2784)
GNB4; G protein subunit beta 4 (GeneID 59345)
GNB5; G protein subunit beta 5 (GeneID 10681)
GNG2; G protein subunit gamma 2 (GeneID 54331)
GNG3; G protein subunit gamma 3 (GeneID 2785)
GNG4; G protein subunit gamma 4 (GeneID 2786)
GNG5; G protein subunit gamma 5 (GeneID 2787)
GNG7; G protein subunit gamma 7 (GeneID 2788)
GNG8; G protein subunit gamma 8 (GeneID 94235)
GNG10; G protein subunit gamma 10 (GeneID 2790)
GNG11; G protein subunit gamma 11 (GeneID 2791)
GNG12; G protein subunit gamma 12 (GeneID 55970)
GNG13; G protein subunit gamma 13 (GeneID 51764)
GNGT1; G protein subunit gamma transducin 1 (GeneID 2792)
GNGT2; G protein subunit gamma transducin 2 (GeneID 2793)

Network maps
CXCR signaling (cancer) (nt06224)
Kaposi sarcoma-associated herpesvirus (KSHV) (nt06164)

Pathways
Kaposi sarcoma-associated herpesvirus infection (hsa05167)

Diseases
Kaposi sarcoma (H00041)

References
O'Hayre M et al. Novel insights into G protein and G protein-coupled receptor signaling in cancer. Curr Opin Cell Biol 27:126-35 (2014) doi:10.1016/j.ceb.2014.01.005
Mesri EA et al. Kaposi's sarcoma and its associated herpesvirus. Nat Rev Cancer 10:707-19 (2010) doi:10.1038/nrc2888
Montaner S et al. The small GTPase Rac1 links the Kaposi sarcoma-associated herpesvirus vGPCR to cytokine secretion and paracrine neoplasia. Blood 104:2903-11 (2004) doi:10.1182/blood-2003-12-4436
Sodhi A et al. Viral hijacking of G-protein-coupled-receptor signalling networks. Nat Rev Mol Cell Biol 5:998-1012 (2004) doi:10.1038/nrm1529
